Curated chemical-gene interactions, Comparative Toxicogenomics Database
Organism: Mus musculus

Effects on cell and tissue processes:
- [arsenite affects amino acid metabolic process] which results in increased abundance of the compound, in Serum (PMID 38703806)
- [arsenite affects amino acid metabolic process] which results in increased abundance of the compound, in Lung (PMID 38703806)
- [Doxorubicin affects amino acid metabolic process] which results in decreased abundance of the compound, in Heart (PMID 36100043)
- [Tetrachlorodibenzodioxin affects amino acid metabolic process] which results in increased abundance of the compound, in Liver (PMID 38013089)
- [[Vehicle Emissions results in increased abundance of Particulate Matter] which affects amino acid metabolic process] which results in decreased abundance of the compound, in Myocytes, Cardiac, Cell Line (PMID 36246901)
- [Fluorouracil results in decreased citrulline metabolic process] which results in decreased abundance of the compound, in Plasma (PMID 36203040)
- [Vehicle Emissions results in increased protein modification process] which results in increased abundance of the compound, in Lung (PMID 30801928)
- [Vehicle Emissions results in increased protein modification process] which results in increased abundance of the compound, in Blood (PMID 30801928)
- [triptolide affects regulation of metabolic process] which results in increased abundance of the compound, in Liver (PMID 32835833)
- [furan affects xenobiotic metabolic process] which results in decreased abundance of the compound, in Liver (PMID 32251705)

Compound: Citrulline (MeSH D002956)
